Intrahepatic bile acid burden, increased leads to Hepatic BSEP (ABCB11), decreased
Key event relationship 3786, AOP-Wiki
Upstream event: Intrahepatic bile acid burden, increased
Downstream event: Hepatic BSEP (ABCB11), decreased

Part of:
- Intestinal FXR inhibition leading to steatohepatitis via gut‑liver axis dysregulation (AOP 642)